OLIG2 (oligodendrocyte transcription factor 2)
Homo sapiens, TRRUST v2

Content: regulatory links found by sentence-based text mining and checked by hand

Targets, direction not stated (1):
- LGR5 (leucine rich repeat containing G protein-coupled receptor 5): PMID 23793848
